Curated chemical-gene interactions, Comparative Toxicogenomics Database
Organism: Sus scrofa

The compound results in decreased activity of protein:
- EIF2AK3 (PMID 34637808)

Interactions in context:
- the compound inhibits the reaction [T-2 Toxin results in increased expression of CASP3 protein modified form] (PMID 34637808)

Effects on cell and tissue processes:
- the compound inhibits the reaction [T-2 Toxin results in increased cellular response to mycotoxin], in Kidney, Epithelial Cells, Cell Line (PMID 34637808)
- the compound inhibits the reaction [T-2 Toxin results in increased positive regulation of apoptotic process], in Kidney, Epithelial Cells, Cell Line (PMID 34637808)

Compound: 7-methyl-5-(1-((3-(trifluoromethyl)phenyl)acetyl)-2,3-dihydro-1H-indol-5-yl)-7H-pyrrolo(2,3-d)pyrimidin-4-amine (MeSH C576403)
